# CHIP (carboxyl terminus of HSC70-interacting protein)

Organism: Arabidopsis thaliana
Source: UbiBrowser, known E3 ligase substrates

E3 family: Other

Substrates (2):
- CLPP4 (CLP protease P4): PMID 22199232
- FTSH1 (FTSH protease 1): PMID 22199232
